mmu-miR-122-5p
Mus musculus, miRTarBase

Content: experimentally tested microRNA to target interactions; genes are those of the organism named

Repressed targets with strong evidence (31):
- Tmed3 (transmembrane p24 trafficking protein 3): Luciferase reporter assay; Branched DNA probe assay; PMID 16258535, 18438401
- Hjv (hemojuvelin BMP co-receptor): Luciferase reporter assay; Branched DNA probe assay; Reporter assay;qRT-PCR; PMID 16258535, 18438401, 21364282
- Tgfbr1 (transforming growth factor, beta receptor I): Luciferase reporter assay, Reporter assay;qRT-PCR;Other (site "Of the circadian transcripts up-regulated in 122ASO mice); PMID 19487572
- Prom1 (prominin 1): Luciferase reporter assay, Microarray, qRT-PCR; PMID 22820290
- Ndrg3 (N-myc downstream regulated gene 3): Luciferase reporter assay, qRT-PCR, Western blot, Reporter assay;Other (site GAAGAAAAGGTTTTTCACACACTCCG, GCTCGCCCGATCACGAACCCACTCCA); Luciferase reporter assay; PMID 18158304, 16258535
- Cers6 (ceramide synthase 6): Branched DNA probe assay; PMID 18438401
- Rell1 (RELT-like 1): Luciferase reporter assay, Reporter assay;qRT-PCR;Other (site "Of the circadian transcripts up-regulated in 122ASO mice); PMID 19487572
- Slc7a1 (solute carrier family 7 (cationic amino acid transporter, y+ system), member 1): Reporter assay; qRT-PCR, Other, Reporter assay (site GCAUCGCCCAUGUGCACACUCCAG); qRT-PCR, Other, Reporter assay; PMID 19487572, 17179747, 16459310
- Rcan1 (regulator of calcineurin 1): Luciferase reporter assay, Reporter assay (site "Of the circadian transcripts up-regulated in 122ASO mice); PMID 19487572
- Klf6 (Kruppel-like transcription factor 6): Luciferase reporter assay, Microarray, qRT-PCR, Western blot (site CAGAUCCUUCUAUUUUGUAACACUCCC, UACACACACACACACACCG); PMID 22820290
- Sox4 (SRY (sex determining region Y)-box 4): Luciferase reporter assay, Microarray, qRT-PCR; PMID 22820290
- Tmem50b (transmembrane protein 50B): Branched DNA probe assay; PMID 18438401
- Sbk1 (SH3-binding kinase 1): Luciferase reporter assay, Reporter assay;qRT-PCR;Other (site "Of the circadian transcripts up-regulated in 122ASO mice); PMID 19487572
- Myc (Myc proto-oncogene, bHLH transcription factor): ChIP-seq, qRT-PCR, Western blot; PMID 28095325
- Smarcd1 (SWI/SNF related BAF chromatin remodeling complex subunit D1): Luciferase reporter assay, Reporter assay;qRT-PCR;Other (site "Of the circadian transcripts up-regulated in 122ASO mice); PMID 19487572
- H1f2 (H1.2 linker histone, cluster member): Luciferase reporter assay, Reporter assay;qRT-PCR;Other; PMID 19487572
- Tfdp2 (transcription factor Dp 2): Luciferase reporter assay, Northern blot, qRT-PCR, Western blot, ChIP assay (site uuguuaaaaccuugaacacucca, guguagcugcccgcucacucca); PMID 24038073
- Gde1 (glycerophosphodiester phosphodiesterase 1): Luciferase reporter assay, Reporter assay (site "Of the circadian transcripts up-regulated in 122ASO mice); PMID 19487572
- Hfe (homeostatic iron regulator): Reporter assay;qRT-PCR; PMID 21364282
- Noct (nocturnin): qRT-PCR, Luciferase reporter assay, Western blot; PMID 20582318
- Alpl (alkaline phosphatase, liver/bone/kidney): Luciferase reporter assay, Microarray; PMID 22820290
- Aldoa (aldolase A, fructose-bisphosphate): Luciferase reporter assay, qRT-PCR, Western blot, Reporter assay (site ACTAAGGCTGCTCCATCAACACTCCA); Luciferase reporter assay; Branched DNA probe assay; Reporter assay;qRT-PCR; Luciferase reporter assay, qRT-PCR, Western blot, Branched DNA probe assay, Other, Reporter assay;qRT-PCR, Reporter assay; PMID 18158304, 16258535, 18438401, 22820290, 21364282, 16459310, 19487572
- Slc35a4 (solute carrier family 35, member A4): Luciferase reporter assay; Branched DNA probe assay; PMID 16258535, 18438401
- Pkm (pyruvate kinase, muscle): Luciferase reporter assay, Northern blot, qRT-PCR, Western blot, ChIP assay (site CUUCUGUCACUGCAGACACUCCA); PMID 24038073
- Ddc (dopa decarboxylase): Luciferase reporter assay, Reporter assay;Other (site "Of the circadian transcripts up-regulated in 122ASO mice); PMID 19487572
- Gpx7 (glutathione peroxidase 7): Branched DNA probe assay; PMID 18438401
- Cd320 (CD320 antigen): Luciferase reporter assay, qRT-PCR, Western blot, Reporter assay;Other (site AGAGACTGGGGTCCTCAGACACTCCC, GGGGCTACTGTGGTTTAGACACTCCC); PMID 18158304
- Bckdk (branched chain ketoacid dehydrogenase kinase): Luciferase reporter assay, qRT-PCR, Western blot, Reporter assay;Other (site CAATGGAGATCACCTAGACACTCCA, TTGGCCGGCTAGCCTGCCACACTCCG); PMID 18158304
- Apob (apolipoprotein B): Western blot; PMID 16459310
- E2f1 (E2F transcription factor 1): Luciferase reporter assay, Northern blot, qRT-PCR, Western blot, ChIP assay (site GUC---CCUUUGUACCAGUACUCCA); Luciferase reporter assay, Northern blot, qRT-PCR, Western blot, ChIP assay; PMID 24038073, 28095325
- Cs (citrate synthase): Luciferase reporter assay, Microarray; PMID 22820290

Tested and not found to be a functional target (18):
- Il1b (interleukin 1 beta): Luciferase reporter assay; PMID 22820290
- Per1 (period circadian clock 1): Luciferase reporter assay; PMID 22820290
- Cyp2b13 (cytochrome P450, family 2, subfamily b, polypeptide 13): Luciferase reporter assay; PMID 22820290
- Igf2 (insulin-like growth factor 2): Luciferase reporter assay; PMID 22820290
- Csf3r (colony stimulating factor 3 receptor): Luciferase reporter assay; PMID 22820290
- Slc35g1 (solute carrier family 35, member G1): Reporter assay; PMID 19487572
- Ccn2 (cellular communication network factor 2): Luciferase reporter assay; PMID 22820290
- Afp (alpha fetoprotein): Luciferase reporter assay; PMID 22820290
- Dbp (D site albumin promoter binding protein): Luciferase reporter assay; PMID 22820290
- Ccl2 (C-C motif chemokine ligand 2): Luciferase reporter assay; PMID 22820290
- Rbl2 (RB transcriptional corepressor like 2): Reporter assay; PMID 19487572
- Jun (Jun proto-oncogene, AP-1 transcription factor subunit): Luciferase reporter assay; PMID 22820290
- Cxcl13 (C-X-C motif chemokine ligand 13): Luciferase reporter assay; PMID 22820290
- Ccnd1 (cyclin D1): Reporter assay;qRT-PCR; PMID 19487572
- Socs2 (suppressor of cytokine signaling 2): Reporter assay; PMID 19487572
- Irf6 (interferon regulatory factor 6): Reporter assay; PMID 19487572
- Camk2b (calcium/calmodulin-dependent protein kinase II, beta): Reporter assay; PMID 19487572
- B2m (beta-2 microglobulin): Luciferase reporter assay; PMID 22820290

Weak evidence from HITS-CLIP, PMID 21258322 (11):
Thap1, H2-T24, Sgo2a, Sfxn4, Nanog, Chrna1, Snhg11, Ggps1, Xpo7, Zfp949, Ppp1r16b

Weak evidence from HITS-CLIP, PMID 23597149 (3):
Iffo2, Paxip1, Cdh12

Weak evidence from HITS-CLIP, PMID 25083871 (2):
- Sec23ip (Sec23 interacting protein)
- Zfp113 (zinc finger protein 113)

Weak evidence from qRT-PCR, PMID 17919492 (1):
- Bach1 (BTB and CNC homology 1, basic leucine zipper transcription factor 1)
